Causal activity model. Organism: Mus musculus.

1. activity of Abcg2 [direct assay: PMID 30897286]
   is causally upstream of or within step 2 (protein acetylation) [direct assay: PMID 30897286]
2. protein acetylation
   occurs in: brain [PMID 30897286]
   histone h3
3. activity of Abcb1b [direct assay: PMID 30897286]
   is causally upstream of or within step 4 (protein acetylation) [direct assay: PMID 30897286]
4. protein acetylation
   occurs in: brain [PMID 30897286]
   histone h3
5. activity of Abcg2 [direct assay: PMID 30897286]
   is causally upstream of or within step 6 (response to xenobiotic stimulus) [direct assay: PMID 30897286]
6. response to xenobiotic stimulus
   input: valproic acid [PMID 30897286]
   occurs in: midbrain [PMID 30897286]
7. activity of Abcb1b [direct assay: PMID 30897286]
   is causally upstream of or within step 8 (response to xenobiotic stimulus) [direct assay: PMID 30897286]
8. response to xenobiotic stimulus
   input: valproic acid [PMID 30897286]
   occurs in: corpus striatum [PMID 30897286]
9. activity of Abcb1b [direct assay: PMID 30897286]
   is causally upstream of or within step 10 (response to xenobiotic stimulus) [direct assay: PMID 30897286]
10. response to xenobiotic stimulus
   occurs in: corpus striatum [PMID 30897286]
   apicidin
11. activity of Abcg2 [direct assay: PMID 30897286]
   is causally upstream of or within step 12 (response to xenobiotic stimulus) [direct assay: PMID 30897286]
12. response to xenobiotic stimulus
   occurs in: hippocampus [PMID 30897286]
   apicidin

Gene products: Abcb1b, Abcg2

Model: Abcg2, Abcb1b mouse PMID:30897286